Chronic obstructive pulmonary disease.
Gene expression microarray public dataset reanalysis in chronic obstructive pulmonary disease. Lavida R. K. Rogers, et al. PLoS One. 2019;14(11):e0224750. PMC6857915, F7

Yellow-colored genes are up-regulated and blue-colored genes are down-regulated in COPD samples.

Automatic matches of the figure's words to Homo sapiens gene names (unchecked): IL2, IL4, IL7, INHA, LIFR, EDA, MSTN, NODAL, IL26, TPO, MPL, TG, IL20, AMH, LEP
